MNXR167940: reaction in the MetaNetX namespace

Reaction: 1-(9Z,12Z)-octadecadienoyl-sn-glycero-3-phosphocholine (MNXM1107799) + H2O (WATER) = H(+) (MNXM1) + phosphocholine (MNXM229) + 1-(9Z,12Z-octadecadienoyl)-sn-glycerol (MNXM62046)
Mass and charge balanced.

The same reaction in each source database:
- Rhea 41115: 1-(9Z,12Z)-octadecadienoyl-sn-glycero-3-phosphocholine + H2O = 1-(9Z,12Z-octadecadienoyl)-sn-glycerol + phosphocholine + H(+)
